EC 3.4.24.27: thermolysin (BRENDA) (part 6 of 8)
Reaction: preferential cleavage: -/-Leu > -/-Phe

Specific activity:
- catalytic efficiency of wild-type and mutant enzymes in absence or presence of 4 M NaCl, overview; Bacillus thermoproteolyticus [Tatsumi 2007]
- one proteolytic unit is defined as the amount which liberates a quantity of acid-soluble peptides that corresponds to an increase in A275 of 0.0074 (A275 of 1 mg of tyrosine)/min; Bacillus thermoproteolyticus [Menach 2012]
- 0.34 µmol/min/mg (mutant F114H, substrate casein, 25°C, pH 7.5); Bacillus thermoproteolyticus [Kusano 2009]
- 0.42 µmol/min/mg (mutant I168H, substrate casein, 25°C, pH 7.5); Bacillus thermoproteolyticus [Kusano 2009]
- 0.42 µmol/min/mg (mutant S234A, substrate casein, 25°C, pH 7.5); Bacillus thermoproteolyticus [Kusano 2009]
- 0.55 µmol/min/mg (mutant N227A, substrate casein, 25°C, pH 7.5); Bacillus thermoproteolyticus [Kusano 2009]
- 0.62 µmol/min/mg (mutant D150W, substrate casein, 25°C, pH 7.5); Bacillus thermoproteolyticus [Kusano 2009]
- 0.68 µmol/min/mg (mutant I168A, substrate casein, 25°C, pH 7.5); Bacillus thermoproteolyticus [Kusano 2009]
- 0.84 µmol/min/mg (mutant D150H, substrate casein, 25°C, pH 7.5); Bacillus thermoproteolyticus [Kusano 2009]
- 0.89 µmol/min/mg (mutant D150A, substrate casein, 25°C, pH 7.5); Bacillus thermoproteolyticus [Kusano 2009]
- 0.89 µmol/min/mg (mutant S169A, substrate casein, 25°C, pH 7.5); Bacillus thermoproteolyticus [Kusano 2009]
- 0.93 µmol/min/mg (mutant D150E, substrate casein, 25°C, pH 7.5); Bacillus thermoproteolyticus [Kusano 2009]
- 1.08 µmol/min/mg (wild-type, substrate casein, 25°C, pH 7.5); Bacillus thermoproteolyticus [Kusano 2009]
- 1.14 µmol/min/mg (mutant F114A, substrate casein, 25°C, pH 7.5); Bacillus thermoproteolyticus [Kusano 2009]
- 1.18 µmol/min/mg (mutant N227H, substrate casein, 25°C, pH 7.5); Bacillus thermoproteolyticus [Kusano 2009]
- 10.2 µmol/min/mg (purified mutant enzyme S53D/L155A, using casein as substrate, at pH 7.5 and 25°C); Bacillus thermoproteolyticus [Kusano 2010b]
- 10.5 µmol/min/mg (purified mutant enzyme D150E, using casein as substrate, at pH 7.5 and 25°C); Bacillus thermoproteolyticus [Kusano 2010b]
- 10.8 µmol/min/mg (purified mutant enzyme G8C/N60C/S65P, using casein as substrate, at pH 7.5 and 25°C); Bacillus thermoproteolyticus [Kusano 2010b]
- 10.8 µmol/min/mg (purified wild type enzyme, using casein as substrate, at pH 7.5 and 25°C); Bacillus thermoproteolyticus [Kusano 2010b]
- 11.3 µmol/min/mg (purified mutant enzyme S53D, using casein as substrate, at pH 7.5 and 25°C); Bacillus thermoproteolyticus [Kusano 2010b]
- 11.9 µmol/min/mg (purified mutant enzyme S53D/G8C/N60C/S65P, using casein as substrate, at pH 7.5 and 25°C); Bacillus thermoproteolyticus [Kusano 2010b]
- 11000 µmol/min/mg (recombinant wild-type enzyme, substrate casein, pH 7.5, 25°C); Bacillus thermoproteolyticus [Menach 2010]
- 12000 µmol/min/mg (purified recombinant wild-type enzyme, pH 7.5, 25°C, substrate N-[3-(2-furyl)acryloyl]-glycyl-L-leucine amide); Bacillus thermoproteolyticus [Menach 2012]
- 12000 µmol/min/mg (recombinant mutant G117E, substrate casein, pH 7.5, 25°C); Bacillus thermoproteolyticus [Menach 2010]
- 1468 µmol/min/mg (purified native enzyme, pH 8.0, 30°C, substrate bovine serum albumin); Halobacillus sp. [Yang 2013]
- 2000 µmol/min/mg (recombinant mutant G117D, substrate casein, pH 7.5, 25°C); Bacillus thermoproteolyticus [Menach 2010]
- 281 µmol/min/mg (pH 7.0); Bacillus thermoproteolyticus [Matsumiya 2005]
- 2899 µmol/min/mg (purified native enzyme, pH 8.0, 30°C, substrate gelatin); Halobacillus sp. [Yang 2013]
- 2900 µmol/min/mg (recombinant mutant G117R, substrate casein, pH 7.5, 25°C); Bacillus thermoproteolyticus [Menach 2010]
- 3.5 µmol/min/mg (purified mutant enzyme L144S/D150E, using casein as substrate, at pH 7.5 and 25°C); Bacillus thermoproteolyticus [Kusano 2010b]
- 3.6 µmol/min/mg (purified mutant enzyme L144S, using casein as substrate, at pH 7.5 and 25°C); Bacillus thermoproteolyticus [Kusano 2010b]
- 3077 µmol/min/mg (purified native enzyme, pH 8.0, 30°C, substrate casein); Halobacillus sp. [Yang 2013]
- 3200 µmol/min/mg (recombinant mutant G117K, substrate casein, pH 7.5, 25°C); Bacillus thermoproteolyticus [Menach 2010]
- 373 µmol/min/mg (purified native enzyme, pH 8.0, 30°C, substrate feather); Halobacillus sp. [Yang 2013]
- 489 µmol/min/mg (purified native enzyme, pH 8.0, 30°C, substrate elastin); Halobacillus sp. [Yang 2013]
- 5300 µmol/min/mg (purified recombinant mutant N116A, pH 7.5, 25°C, substrate N-[3-(2-furyl)acryloyl]-glycyl-L-leucine amide); Bacillus thermoproteolyticus [Menach 2012]
- 5400 µmol/min/mg (purified recombinant mutant N116T, pH 7.5, 25°C, substrate N-[3-(2-furyl)acryloyl]-glycyl-L-leucine amide); Bacillus thermoproteolyticus [Menach 2012]
- 6.7 µmol/min/mg (purified mutant enzyme L155A, using casein as substrate, at pH 7.5 and 25°C); Bacillus thermoproteolyticus [Kusano 2010b]
- 6800 µmol/min/mg (purified recombinant mutant N116Q, pH 7.5, 25°C, substrate N-[3-(2-furyl)acryloyl]-glycyl-L-leucine amide); Bacillus thermoproteolyticus [Menach 2012]
- 697 µmol/min/mg (purified native enzyme, pH 8.0, 30°C, substrate hemoglobin); Halobacillus sp. [Yang 2013]
- 7.5 µmol/min/mg (purified mutant enzyme D150E/I168A, using casein as substrate, at pH 7.5 and 25°C); Bacillus thermoproteolyticus [Kusano 2010b]
- 7.9 µmol/min/mg (purified mutant enzyme S53D/L155A/G8C/N60C/S65P, using casein as substrate, at pH 7.5 and 25°C); Bacillus thermoproteolyticus [Kusano 2010b]
- 7900 µmol/min/mg (purified recombinant mutant N116D, pH 7.5, 25°C, substrate N-[3-(2-furyl)acryloyl]-glycyl-L-leucine amide); Bacillus thermoproteolyticus [Menach 2012]
- 8.1 µmol/min/mg (purified mutant enzyme L155A/G8C/N60C/S65P, using casein as substrate, at pH 7.5 and 25°C); Bacillus thermoproteolyticus [Kusano 2010b]
- 855 µmol/min/mg (purified native enzyme, pH 8.0, 30°C, substrate collagen); Halobacillus sp. [Yang 2013]
- 9.6 µmol/min/mg (purified mutant enzyme I168A, using casein as substrate, at pH 7.5 and 25°C); Bacillus thermoproteolyticus [Kusano 2010b]
- 9340 µmol/min/mg (pH and temperature not specified in the publication); Bacillus thermoproteolyticus [Ceruso 2012]
- 9500 µmol/min/mg (pH 7.5, 25°C); Bacillus thermoproteolyticus [Inouye 2006]

Function:
- a thermostable neutral protease; Geobacillus stearothermophilus [Ke 2013]
- autodegradation at position 154155; Bacillus sp. (in: Bacteria) [Matsumiya 2011]
- development and evaluation of a method providing information at the surface of the outer envelope membrane, based on specific tagging with biotin or proteolysis using thermolysin, a non-membrane permeable protease. Envelope, thylakoid, and stroma proteins are separated by two-dimensional electrophoresis and analyzed by immunostaining and mass spectrometry, overview; Bacillus thermoproteolyticus [Hardre 2014]
- life cycle of the thermolysin-like protease from Bacillus stearothermophilus in light of the calcium-dependent stability and instability of the N-terminal domain.; Geobacillus stearothermophilus [Eijsink 2011]
- proposed mechanism of action for the thermolysin-catalyzed synthesis of aspartame precursor carbobenzoxy-L-aspartyl-L-phenylalanine methyl ester, overview. Residues E143, Y157, and H231 represent the catalytic triad, enzyme active site structure analysis; Bacillus thermoproteolyticus [Birrane 2014]
- structure analsis using enzyme structure PDB ID 8TLN. Catalytically important residues Glu143 and His231. Important role of Asn116 in the activity and stability of thermolysin presumably by stabilizing the beta-hairpin structure. In the N-terminal domain of thermolysin, two antiparallel beta-strands, Asn112-Ala113-Phe114-Trp115 and Ser118-Gln119-Met120-Val121-Tyr122 are connected by an Asn116-Gly117 turn to form a beta-hairpin structure; Bacillus thermoproteolyticus [Menach 2012]
- the glutamic acid of the HEXXH motif is catalytically important; Bacillus thermoproteolyticus [Adekoya 2014]
- the peptide products from hydrolysis of elastin and collagen by the enzyme have an inhibitory effect on angiotensin I-converting enzyme and antihypertensive activity, overview; Bacillus thermoproteolyticus [Sato 2012]
- evolution (thermolysin and pseudolysin belong to subclan MA(E) of peptidases, also known as the Glu-zincins, of the matrix metalloproteinases family of zinc-containing endoproteinases with broad substrate specificity and extracellular matrix components are among the substrates); Bacillus thermoproteolyticus [Adekoya 2014]
- physiological function (thermolysin family proteases are related to various diseases such as bacterial infections, cholera, gastritis and peptic ulcers, and gastric carcinoma); Bacillus thermoproteolyticus [Kim 2015]

Localisation:
- the protein is translocated through the membrane at the expense of ATP and the pre-peptide is cleaved off by a type I signal peptidase; Geobacillus stearothermophilus [Eijsink 2011]
- cytosol (inactive pre-proprotein); Geobacillus stearothermophilus [Eijsink 2011]
- cytosol (secretion from cytosol via periplasmic space); Geobacillus stearothermophilus [Inouye 2007b]
- extracellular; Macrococcus caseolyticus, Bacillus thermoproteolyticus, Halobacillus sp. [Desmazeaud 1971, Baltora-Rosset 1999, Yasukawa 2007b, Birrane 2014, Yang 2013]
- extracellular (secretion from cytosol via periplasmic space); Geobacillus stearothermophilus [Inouye 2007b]
- extracellular (secretion mechanism, overview); Bacillus thermoproteolyticus [Inouye 2007b]
- extracellular (supplementation of growth medium by calcium induces expression. Regulation by calcium ions is at posttranscriptional level); Staphylococcus pseudintermedius [Wladyka 2008]
- extracellular (the enzyme is secreted); Geobacillus stearothermophilus [Eijsink 2011]
- periplasm (pro-enzyme form, folding and autocleavage takes place in the periplasmic space, overview); Bacillus thermoproteolyticus [Inouye 2007b]
- periplasm (secretion from cytosol via periplasmic space); Geobacillus stearothermophilus [Inouye 2007b]

Source tissue:
- commercial preparation; Bacillus thermoproteolyticus, Bacillus sp. (in: Bacteria) [Hashida 2007a, Gokhale 2007, Cronier 2008, Ceruso 2012, Chen 2012, Sato 2012, Hardre 2014, Guinane 2015]
- commercial preparation (enzyme crystals); Bacillus thermoproteolyticus [Ceruso 2012]
- keratinocyte (from newborn foreskin); Homo sapiens [Gragnani 2007]

Post-translational modification:
- no glycoprotein; Bacillus thermoproteolyticus [Titani 1972]
- proteolytic modification (autodegradation at position 154-155); Bacillus sp. (in: Bacteria) [Matsumiya 2011]
- proteolytic modification (autolytic processing. Secreted proteases are produced as prepro-proteins. The pre-peptide is cleaved-off during Sec-controlled secretion, and the active protease emerges outside the cell after folding of the proprotein and autolytic removal of the pro-peptide. The protein is translocated through the membrane at the expense of ATP and the pre-peptide is cleaved off by a type I signal peptidase. The pro-part plays two roles in this process: it facilitates folding by acting as an intra-molecular chaperone and it inhibits protease activity of the folded pro-enzyme); Geobacillus stearothermophilus [Eijsink 2011]
- proteolytic modification (synthesis as a pre-proprotein); Bacillus thermoproteolyticus [Inouye 2006]
- proteolytic modification (the pre-pro-enzyme contains a signal peptide and a prosequence, the prosequence acts as an intramolecular chaperone for autocatalytic cleavage of the linking peptide bond); Geobacillus stearothermophilus, Bacillus thermoproteolyticus [Inouye 2007b]
- proteolytic modification (thermolysin encoded by LIC13322 has a signal peptide for secretion, a fungalin/thermolysin propeptide (FTP) domain, a propeptide (PepSY) domain, and a catalytic domain M4 that includes peptidase_M4 and peptidase_M4_C); Leptospira interrogans serovar Copenhageni [Chura-Chambi 2018]
- proteolytic modification (thermolysin is synthesized as inactive pre-proenzyme and receives autocatalytic cleavage of the peptide bond linking the pro- and mature sequences, overview); Bacillus thermoproteolyticus [Yasukawa 2007b]
- proteolytic modification (thermolysin performs Co2+-stimulable autolysis); Bacillus thermoproteolyticus [Hashida 2007b]

Variants:
- a mutant thermolysin is affected by its autocatalytic digestion activity; Bacillus thermoproteolyticus [Yasukawa 2007b]
- evaluation of an efficient method for the immobilization of thermolysin using sodium chloride salting-in and consecutive microwave irradiation, overview. 4.6% of the relative activity for the immobilized thermolysin is detected when the immobilization mixture contains no salts, including ZnCl2, CaCl2 or NaCl; Bacillus thermoproteolyticus [Chen 2012]
- generation of an engineered enzyme with a higher activity in the synthesis of N-carbobenzyloxy L-Asp-L-Phe methyl ester; Geobacillus stearothermophilus, Bacillus thermoproteolyticus [Inouye 2007b]
- A113D (complete loss of activity); Bacillus thermoproteolyticus [Kusano 2009]
- A113E (complete loss of activity); Bacillus thermoproteolyticus [Kusano 2009]
- A113H (complete loss of activity); Bacillus thermoproteolyticus [Kusano 2009]
- A113K (complete loss of activity); Bacillus thermoproteolyticus [Kusano 2009]
- A113R (complete loss of activity); Bacillus thermoproteolyticus [Kusano 2009]
- A4T/G8C/T56A/G58A/N60C/T63F/S65P/A69P (the mutant shows altered thermodynamics); Bacillus thermoproteolyticus [Inouye 2007b]
- A4T/T56A/G58A/T63F/S65P/A69P (the mutant shows altered thermodynamics); Bacillus thermoproteolyticus [Inouye 2007b]
- D150A (131% residual activity with casein, 81% residual activity with substrate N-[3-(2-furyl)acryloyl]-Gly-L-Leu amide); Bacillus thermoproteolyticus [Kusano 2009]
- D150A (mutant with improved activity, the mutant has higher kcat values in N-carbobenzoxy-L-Asp-L-Phe-methyl ester synthesis than wild type); Bacillus thermoproteolyticus [Kusano 2010a]
- D150E (128% residual activity with casein, 228% residual activity with substrate N-[3-(2-furyl)acryloyl]-Gly-L-Leu amide); Bacillus thermoproteolyticus [Kusano 2009]
- D150E (mutant with improved activity, the mutant has higher kcat values in N-carbobenzoxy-L-Asp-L-Phe-methyl ester synthesis than wild type); Bacillus thermoproteolyticus [Kusano 2010a]
- D150E (the mutation increases the activity of thermolysin); Bacillus thermoproteolyticus [Kusano 2010b]
- D150H (105% residual activity with casein, 37% residual activity with substrate N-[3-(2-furyl)acryloyl]-Gly-L-Leu amide. Thermal inactivation at 80°C is greatly suppressed); Bacillus thermoproteolyticus [Kusano 2009]
- D150K (51% residual activity with casein, no residual activity with substrate N-[3-(2-furyl)acryloyl]-Gly-L-Leu amide); Bacillus thermoproteolyticus [Kusano 2009]
- D150R (44% residual activity with casein, no residual activity with substrate N-[3-(2-furyl)acryloyl]-Gly-L-Leu amide); Bacillus thermoproteolyticus [Kusano 2009]
- D150W (81% residual activity with casein, 60% residual activity with substrate N-[3-(2-furyl)acryloyl]-Gly-L-Leu amide. Thermal inactivation at 80°C is greatly suppressed); Bacillus thermoproteolyticus [Kusano 2009]
- D150W (mutant with improved activity, the mutant has higher kcat values in N-carbobenzoxy-L-Asp-L-Phe-methyl ester synthesis than wild type); Bacillus thermoproteolyticus [Kusano 2010a]
- D170A (complete loss of activity); Bacillus thermoproteolyticus [Kusano 2009]
- D170A (site-directed mutagenesis); Bacillus thermoproteolyticus [Marie-Claire 1997]
- D170E (complete loss of activity); Bacillus thermoproteolyticus [Kusano 2009]
- D170H (complete loss of activity); Bacillus thermoproteolyticus [Kusano 2009]
- D170K (complete loss of activity); Bacillus thermoproteolyticus [Kusano 2009]
- D170R (complete loss of activity); Bacillus thermoproteolyticus [Kusano 2009]
- D226A (site-directed mutagenesis); Bacillus thermoproteolyticus [Marie-Claire 1998]
- DELTA127 (absence of CaCl2, 18% of wild-type activity, presence of 5 mM CaCl2, 71% of wild-type activity. Decrease in amount of enzyme secreted compared to wild-type); Bacillus thermoproteolyticus [Matsumiya 2005]
- E143A (site-directed mutagenesis, E143A might exist as a complex with the propetide in the supernatant, inactive mutant, the autocatalytic activity is affected); Bacillus thermoproteolyticus [Yasukawa 2007b]
- E143R (inactive mutant); Bacillus thermoproteolyticus [Inouye 2007b]
- E143S (inactive mutant); Bacillus thermoproteolyticus [Inouye 2007b]
- E143W (inactive mutant); Bacillus thermoproteolyticus [Inouye 2007b]
- F114A (28% residual activity with casein, 8% residual activity with substrate N-[3-(2-furyl)acryloyl]-Gly-L-Leu amide); Bacillus thermoproteolyticus [Kusano 2009]
- F114A (mutant with reduced activity); Bacillus thermoproteolyticus [Kusano 2010a]
- F114D (complete loss of activity); Bacillus thermoproteolyticus [Kusano 2009]
- F114E (complete loss of activity); Bacillus thermoproteolyticus [Kusano 2009]
- F114H (18% residual activity with casein, 20% residual activity with substrate N-[3-(2-furyl)acryloyl]-Gly-L-Leu amide); Bacillus thermoproteolyticus [Kusano 2009]
- F114K (complete loss of activity); Bacillus thermoproteolyticus [Kusano 2009]
- F114R (complete loss of activity); Bacillus thermoproteolyticus [Kusano 2009]
- G117D (site-directed mutagenesis, the mutant enzyme shows reduced activity compared to the wild-type); Bacillus thermoproteolyticus [Menach 2010]
- G117E (site-directed mutagenesis, the mutant enzyme shows increased activity compared to the wild-type enzyme, the kcat/Km value is 80% of wild-type level with N-[3-(2-furyl)acryloyl]-glycyl-L-leucine amide, but 130% with N-benzyloxycarbonyl-L-Asp-L-Phe-methyl ester); Bacillus thermoproteolyticus [Menach 2010]
- G117K (site-directed mutagenesis, the mutant enzyme shows reduced activity compared to the wild-type, the kcat/Km value is 40% of wild-type level with N-[3-(2-furyl)acryloyl]-glycyl-L-leucine amide, but 80% with N-benzyloxycarbonyl-L-Asp-L-Phe-methyl ester); Bacillus thermoproteolyticus [Menach 2010]
- G117R (site-directed mutagenesis, the mutant enzyme shows reduced activity compared to the wild-type, the kcat/Km value is 40% of wild-type level with N-[3-(2-furyl)acryloyl]-glycyl-L-leucine amide and N-benzyloxycarbonyl-L-Asp-L-Phe-methyl ester); Bacillus thermoproteolyticus [Menach 2010]
- G162A (complete loss of activity); Bacillus thermoproteolyticus [Kusano 2009]
- G162D (complete loss of activity); Bacillus thermoproteolyticus [Kusano 2009]
- G162E (complete loss of activity); Bacillus thermoproteolyticus [Kusano 2009]
- G162H (complete loss of activity); Bacillus thermoproteolyticus [Kusano 2009]
- G162K (complete loss of activity); Bacillus thermoproteolyticus [Kusano 2009]
- G162R (complete loss of activity); Bacillus thermoproteolyticus [Kusano 2009]
- G8C/N60C (the mutant shows altered thermodynamics); Bacillus thermoproteolyticus [Inouye 2007b]
- G8C/N60C/S65P (site-directed mutagenesis, the mutant shows a similar catalytic efficiency compared tot he wild-type enzyme); Bacillus thermoproteolyticus [Yasukawa 2007a]
- G8C/N60C/S65P (the mutation increases the stability of thermolysin); Bacillus thermoproteolyticus [Kusano 2010b]
- G8C/N60C/S65P (the triple mutation increases the stability of thermolysin as high as the individual mutations do); Bacillus thermoproteolyticus [Kusano 2010b]
- G8C/N60C/S65P/L144S (site-directed mutagenesis, the mutant shows about 6fold increased catalytic effiency compared to the wild-type enzyme); Bacillus thermoproteolyticus [Yasukawa 2007a]
- G8C/N60C/S65P/L144S (the mutant is more active and stable than wild type thermolysin); Bacillus thermoproteolyticus [Kusano 2010b]
- H231A (the mutant shows 500fold decreased catalytic efficiency compared to the wild-type enzyme); Bacillus thermoproteolyticus [Inouye 2007b]
- I168A (69% residual activity with casein, 125% residual activity with substrate N-[3-(2-furyl)acryloyl]-Gly-L-Leu amide. Thermal inactivation at 80°C is greatly suppressed); Bacillus thermoproteolyticus [Kusano 2009]
- I168A (mutant with improved activity, the mutant has higher kcat values in N-carbobenzoxy-L-Asp-L-Phe-methyl ester synthesis than wild type); Bacillus thermoproteolyticus [Kusano 2010a]
- I168A (the mutation increases the activity of thermolysin and shows about 90% casein-hydrolytic activity compared to the wild type enzyme); Bacillus thermoproteolyticus [Kusano 2010b]
- I168D (complete loss of activity); Bacillus thermoproteolyticus [Kusano 2009]
- I168E (complete loss of activity); Bacillus thermoproteolyticus [Kusano 2009]
- I168H (13% residual activity with casein, 35% residual activity with substrate N-[3-(2-furyl)acryloyl]-Gly-L-Leu amide. Thermal inactivation at 80°C is greatly suppressed); Bacillus thermoproteolyticus [Kusano 2009]
- I168K (complete loss of activity); Bacillus thermoproteolyticus [Kusano 2009]
- I168R (complete loss of activity); Bacillus thermoproteolyticus [Kusano 2009]
- L144S (site-directed mutagenesis, the mutant shows about 10fold increased catalytic effiency compared to the wild-type enzyme); Bacillus thermoproteolyticus [Yasukawa 2007a]
- L144S (the mutation increases the activity of thermolysin and shows about 30% casein-hydrolytic activity compared to the wild type enzyme); Bacillus thermoproteolyticus [Kusano 2010b]
- L144S/D150E (the mutation yields the most significant increase in the hydrolytic activities for N-[3-(2-furyl)acryloyl]-Gly-L-Leu amide and N-carbobenzoxy-L-Asp-L-Phe methyl ester and shows about 30% casein-hydrolytic activity compared to the wild type enzyme); Bacillus thermoproteolyticus [Kusano 2010b]
- L144S/D150E/I168A/S53D/L155A/G8C/N60C/S65P (inactive); Bacillus thermoproteolyticus [Kusano 2010b]
- L144S/D150E/L155A (inactive); Bacillus thermoproteolyticus [Kusano 2010b]
- L144S/D150E/S53D (the triple mutant shows improved activity and stability with about 30% casein-hydrolytic activity compared to the wild type enzyme); Bacillus thermoproteolyticus [Kusano 2010b]
- L144S/D150E/S53D/L155A (inactive); Bacillus thermoproteolyticus [Kusano 2010b]
- L144S/D150W/N227H (the mutant shows 10fold decreased catalytic efficiency compared to the wild-type enzyme); Bacillus thermoproteolyticus [Inouye 2007b]
- L144S/I168A (the mutation abolishes the hydrolytic activities for N-[3-(2-furyl)acryloyl]-Gly-L-Leu amide and N-carbobenzoxy-L-Asp-L-Phe methyl ester); Bacillus thermoproteolyticus [Kusano 2010b]
- L155A (absence of CaCl2, 87% of wild-type activity, presence of 5 mM CaCl2, 83% of wild-type activity. Amount of enzyme secreted is about the same level as wild-type); Bacillus thermoproteolyticus [Matsumiya 2005]
- L155A (site-directed mutagenesis, the mutation abolishes the autodegradation activity, mutant thermostability at 80°C is slightly enhanced compared to the wild-type enzyme); Bacillus sp. (in: Bacteria) [Matsumiya 2011]
- L155A (the mutation increases the stability of thermolysin and shows about 60% casein-hydrolytic activity compared to the wild type enzyme); Bacillus thermoproteolyticus [Kusano 2010b]
- L155A (thermostability at 80°C increases with amino acid substitutions at L155 in the order of wild-type, Gly, Ser, Phe, Ala. Autodegradation site shifts from G154-L155 to A155-I156 and the bond I164-D165 is newly recognized as an autodegradation site); Bacillus thermoproteolyticus [Matsumiya 2004]
- L155A/G8C/N60C/S65P (the mutant shows about 80% casein-hydrolytic activity compared to the wild type enzyme); Bacillus thermoproteolyticus [Kusano 2010b]
- L155A/I156N (site-directed mutagenesis, the mutation abolishes the autodegradation activity, mutant thermostability at 80°C is enhanced compared to the wild-type enzyme); Bacillus sp. (in: Bacteria) [Matsumiya 2011]
- L155A/I156V (site-directed mutagenesis, the mutation abolishes the autodegradation activity, mutant thermostability at 80°C is enhanced compared to the wild-type enzyme); Bacillus sp. (in: Bacteria) [Matsumiya 2011]
- L155F (thermostability at 80°C increases with amino acid substitutions at L155 in the order of wild-type, Gly, Ser, Phe, Ala. Autodegradation site shifts from G154-L155 to F155-I156 and the bond I164-D165 is newly recognized as an autodegradation site); Bacillus thermoproteolyticus [Matsumiya 2004]
- L155G (thermostability at 80°C increases with amino acid substitutions at L155 in the order of wild-type, Gly, Ser, Phe, Ala. Autodegradation site shifts from G154-L155 to G155-I156 and the bond I164-D165 is newly recognized as an autodegradation site); Bacillus thermoproteolyticus [Matsumiya 2004]
- L155S (site-directed mutagenesis, the mutation abolishes the autodegradation activity, mutant thermostability at 80°C is slightly enhanced compared to the wild-type enzyme); Bacillus sp. (in: Bacteria) [Matsumiya 2011]
- L155S (the mutant shows increased stability at 80°C compared to the wild-type enzyme); Bacillus thermoproteolyticus [Inouye 2007b]
- L155S (thermostability at 80°C increases with amino acid substitutions at L155 in the order of wild-type, Gly, Ser, Phe, Ala. Autodegradation site shifts from G154-L155 to S155-I156 and the bond I164-D165 is newly recognized as an autodegradation site); Bacillus thermoproteolyticus [Matsumiya 2004]
- L155S/I156N (site-directed mutagenesis, the mutation abolishes the autodegradation activity, mutant thermostability at 80°C is enhanced compared to the wild-type enzyme); Bacillus sp. (in: Bacteria) [Matsumiya 2011]
- L155S/I156V (site-directed mutagenesis, the mutation abolishes the autodegradation activity, mutant thermostability at 80°C is enhanced compared to the wild-type enzyme); Bacillus sp. (in: Bacteria) [Matsumiya 2011]
- M205P (absence of CaCl2, 0.52% of wild-type activity, presence of 5 mM CaCl2, 48% of wild-type activity. Decrease in amount of enzyme secreted compared to wild-type); Bacillus thermoproteolyticus [Matsumiya 2005]
- N112A (no enzymic activity in supernatant of cells expressing mutant); Bacillus thermoproteolyticus [Kusano 2006]
- N112A (site-directed mutagenesis, inactive mutant, the autocatalytic activity is affected); Bacillus thermoproteolyticus [Yasukawa 2007b]
- N112D (site-directed mutagenesis, the autocatalytic activity is affected); Bacillus thermoproteolyticus [Yasukawa 2007b]
- N112D (supernatants of cells expressing mutant show 18% of wild-type activity); Bacillus thermoproteolyticus [Kusano 2006]
- N112D (the mutant shows an altered pKa value); Bacillus thermoproteolyticus [Inouye 2007b]
- N112E (site-directed mutagenesis, the autocatalytic activity is affected); Bacillus thermoproteolyticus [Yasukawa 2007b]
- N112E (supernatants of cells expressing mutant show 5% of wild-type activity); Bacillus thermoproteolyticus [Kusano 2006]
- N112H (no enzymic activity in supernatant of cells expressing mutant); Bacillus thermoproteolyticus [Kusano 2006]
- N112H (site-directed mutagenesis, inactive mutant, the autocatalytic activity is affected); Bacillus thermoproteolyticus [Yasukawa 2007b]
- N112K (no enzymic activity in supernatant of cells expressing mutant); Bacillus thermoproteolyticus [Kusano 2006]
- N112K (site-directed mutagenesis, inactive mutant, the autocatalytic activity is affected); Bacillus thermoproteolyticus [Yasukawa 2007b]
- N112R (no enzymic activity in supernatant of cells expressing mutant); Bacillus thermoproteolyticus [Kusano 2006]
- N112R (site-directed mutagenesis, inactive mutant, the autocatalytic activity is affected); Bacillus thermoproteolyticus [Yasukawa 2007b]
- N116A (site-directed mutagenesis, the mutant shows slightly decreased activity compared to the wild-type enzyme); Bacillus thermoproteolyticus [Menach 2012]
- N116D (site-directed mutagenesis, the mutant shows increased activity compared to the wild-type enzyme); Bacillus thermoproteolyticus [Menach 2012]
- N116D/Q119R/D150Q/Q225R (the mutant shows 4fold decreased catalytic efficiency compared to the wild-type enzyme); Bacillus thermoproteolyticus [Inouye 2007b]
- N116Q (site-directed mutagenesis, the mutant shows unaltered activity compared to the wild-type enzyme); Bacillus thermoproteolyticus [Menach 2012]
- N116T (site-directed mutagenesis, the mutant shows slightly decreased activity compared to the wild-type enzyme); Bacillus thermoproteolyticus [Menach 2012]
- N227A (72% residual activity with casein , 28% residual activity with substrate N-[3-(2-furyl)acryloyl]-Gly-L-Leu amide. Thermal inactivation at 80°C is greatly suppressed); Bacillus thermoproteolyticus [Kusano 2009]
- N227D (11% residual activity with casein, no residual activity with substrate N-[3-(2-furyl)acryloyl]-Gly-L-Leu amide); Bacillus thermoproteolyticus [Kusano 2009]
- N227E (36% residual activity with casein, no residual activity with substrate N-[3-(2-furyl)acryloyl]-Gly-L-Leu amide); Bacillus thermoproteolyticus [Kusano 2009]
- N227H (19% residual activity with casein, 19% residual activity with substrate N-[3-(2-furyl)acryloyl]-Gly-L-Leu amide. Thermal inactivation at 80°C is greatly suppressed); Bacillus thermoproteolyticus [Kusano 2009]
- N227H (mutant with improved activity, the mutant has higher kcat values in N-carbobenzoxy-L-Asp-L-Phe-methyl ester synthesis than wild type); Bacillus thermoproteolyticus [Kusano 2010a]
- N227K (29% residual activity with casein, no residual activity with substrate N-[3-(2-furyl)acryloyl]-Gly-L-Leu amide); Bacillus thermoproteolyticus [Kusano 2009]

References:
[Desmazeaud 1971] Desmazeaud, M.J.; Hermier, J.H. Specificity of the nuclear protease produced by Micrococcus caseolyticus (1971), Eur. J. Biochem., 19, 51-55.
[Titani 1972] Titani, K.; Hermodson, M.A.; Ericsson, L.H.; Walsh, K.A.; Neurath, H. Amino acid sequence of thermolysin. Isolation and characterization of the fragments obtained by cleavage with cyanogen bromide (1972), Biochemistry, 11, 2427-2435.
[Marie-Claire 1997] Marie-Claire, C.; Ruffet, E.; Antonczak, S.; Beaumont, A.; O'Donohue, M.; Roques, B.P.; Fournie-Zaluski, M.C. Evidence by site-directed mutagenesis that arginine 203 of thermolysin and arginine 717 of neprilysin (neutral endopeptidase) play equivalent critical roles in substrate hydrolysis and inhibitor binding (1997), Biochemistry, 36, 13938-13945.
[Marie-Claire 1998] Marie-Claire, C.; Ruffet, E.; Tiraboschi, G.; Fournie-Zaluski, M.C. Differences in transition state stabilization between thermolysin (EC 3.4.24.27) and neprilysin (EC 3.4.24.11) (1998), FEBS Lett., 438, 215-219.
[Baltora-Rosset 1999] Baltora-Rosset, S.; Aboubeker, A.; Dupradeau, F.Y.; Pauthe, E.; Gacel, G.A.; Larreta-Garde, V.; Monti, J.P. Structural studies by 1H NMR and molecular modeling of peptide substrates of thermolysin in relation with its proteasic activity in water and glycerol (1999), J. Biomol. Struct. Dyn., 16, 1061-1074.
[Matsumiya 2004] Matsumiya, Y.; Nishikawa, K.; Aoshima, H.; Inouye, K.; Kubo, M. Analysis of autodegradation sites of thermolysin and enhancement of its thermostability by modifying Leu155 at an autodegradation site (2004), J. Biochem., 135, 547-553.
[Kusano 2006] Kusano, M.; Yasukawa, K.; Hashida, Y.; Inouye, K. Engineering of the pH-dependence of thermolysin activity as examined by site-directed mutagenesis of Asn112 located at the active site of thermolysin (2006), J. Biochem., 139, 1017-1023.
[Matsumiya 2005] Matsumiya, Y.; Nishikawa, K.; Inouye, K.; Kubo, M. Mutational effect for stability in a conserved region of thermolysin (2005), Lett. Appl. Microbiol., 40, 329-334.
[Inouye 2006] Inouye, K.; Minoda, M.; Takita, T.; Sakurama, H.; Hashida, Y.; Kusano, M.; Yasukawa, K. Extracellular production of recombinant thermolysin expressed in Escherichia coli, and its purification and enzymatic characterization (2006), Protein Expr. Purif., 46, 248-255.
[Yasukawa 2007a] Yasukawa, K.; Inouye, K. Improving the activity and stability of thermolysin by site-directed mutagenesis (2007), Biochim. Biophys. Acta, 1774, 1281-1288.
[Inouye 2007b] Inouye, K.; Kusano, M.; Hashida, Y.; Minoda, M.; Yasukawa, K. Engineering, expression, purification, and production of recombinant thermolysin (2007), Biotechnol. Annu. Rev., 13, 43-64.
[Gragnani 2007] Gragnani, A.; Sobral, C.S.; Ferreira, L.M. Thermolysin in human cultured keratinocyte isolation (2007), Braz. J. Biol., 67, 105-109.
[Tatsumi 2007] Tatsumi, C.; Hashida, Y.; Yasukawa, K.; Inouye, K. Effects of site-directed mutagenesis of the surface residues Gln128 and Gln225 of thermolysin on its catalytic activity (2007), J. Biochem., 141, 835-842.
[Hashida 2007a] Hashida, Y.; Inouye, K. Kinetic analysis of the activation-and-inhibition dual effects of cobalt ion on thermolysin activity (2007), J. Biochem., 141, 843-853.
[Hashida 2007b] Hashida, Y.; Inouye, K. Molecular mechanism of the inhibitory effect of cobalt ion on thermolysin activity and the suppressive effect of calcium ion on the cobalt ion-dependent inactivation of thermolysin (2007), J. Biochem., 141, 879-888.
[Gokhale 2007] Gokhale, N.H.; Bradford, S.; Cowan, J.A. Stimulation and oxidative catalytic inactivation of thermolysin by copper.Cys-Gly-His-Lys (2007), J. Biol. Inorg. Chem., 12, 981-987.
[Yasukawa 2007b] Yasukawa, K.; Kusano, M.; Inouye, K. A new method for the extracellular production of recombinant thermolysin by co-expressing the mature sequence and pro-sequence in Escherichia coli (2007), Protein Eng. Des. Sel., 20, 375-383.
[Wladyka 2008] Wladyka, B.; Bista, M.; Sabat, A.J.; Bonar, E.; Grzeszczuk, S.; Hryniewicz, W.; Dubin, A. A novel member of the thermolysin family, cloning and biochemical characterization of metalloprotease from Staphylococcus pseudintermedius (2008), Acta Biochim. Pol., 55, 525-536.
[Cronier 2008] Cronier, S.; Gros, N.; Tattum, M.H.; Jackson, G.S.; Clarke, A.R.; Collinge, J.; Wadsworth, J.D. Detection and characterization of proteinase K-sensitive disease-related prion protein with thermolysin (2008), Biochem. J., 416, 297-305.
[Kusano 2009] Kusano, M.; Yasukawa, K.; Inouye, K. Insights into the catalytic roles of the polypeptide regions in the active site of thermolysin and generation of the thermolysin variants with high activity and stability (2009), J. Biochem., 145, 103-113.
[Kusano 2010a] Kusano, M.; Yasukawa, K.; Inouye, K. Synthesis of N-carbobenzoxy-L-aspartyl-L-phenylalanine methyl ester catalyzed by thermolysin variants with improved activity (2010), Enzyme Microb. Technol., 46, 320-325.
[Kusano 2010b] Kusano, M.; Yasukawa, K.; Inouye, K. Effects of the mutational combinations on the activity and stability of thermolysin (2010), J. Biotechnol., 147, 7-16.
[Matsumiya 2011] Matsumiya, Y.; Murata, N.; Inouye, K.; Kubo, M. Further stabilization of Leu155 mutant thermolysins by mutation of an autodegradation site (2011), Appl. Biochem. Biotechnol., 166, 735-743.
[Ceruso 2012] Ceruso, M.; Howe, N.; Malthouse, J.P. Mechanism of the binding of Z-L-tryptophan and Z-L-phenylalanine to thermolysin and stromelysin-1 in aqueous solutions (2012), Biochim. Biophys. Acta, 1824, 303-310.
[Menach 2010] Menach, E.; Yasukawa, K.; Inouye, K. Effects of site-directed mutagenesis of the loop residue of the N-terminal domain Gly117 of thermolysin on its catalytic activity (2010), Biosci. Biotechnol. Biochem., 74, 2457-2462.
[Eijsink 2011] Eijsink, V.; Matthews, B.; Vriend, G. The role of calcium ions in the stability and instability of a thermolysin-like protease (2011), Protein Sci., 20, 1346-1355.
[Birrane 2014] Birrane, G.; Bhyravbhatla, B.; Navia, M. Synthesis of aspartame by thermolysin: an x-ray structural study (2014), ACS Med. Chem. Lett., 5, 706-710.
[Chen 2012] Chen, F.; Zhang, F.; Du, F.; Wang, A.; Gao, W.; Wang, Q.; Yin, X.; Xie, T. A novel and efficient method for the immobilization of thermolysin using sodium chloride salting-in and consecutive microwave irradiation (2012), Biores. Technol., 115, 158-163.
[Sato 2012] Sato, Y.; Toyoda, T.; Shimizu-Ibuka, A.; Tamura, T.; Kobayashi-Hattori, K.; Nakamura, T.; Arai, S.; Mura, K. Novel angiotensin I-converting enzyme inhibitory peptides found in a thermolysin-treated elastin with antihypertensive activity (2012), Biosci. Biotechnol. Biochem., 76, 1329-1333.
[Adekoya 2014] Adekoya, O.; Sjoeli, S.; Wuxiuer, Y.; Bilto, I.; Marques, S.; Santos, M.; Nuti, E.; Cercignani, G.; Rossello, A.; Winberg, J.; Sylte, I. Inhibition of pseudolysin and thermolysin by hydroxamate-based MMP inhibitors (2014), Eur. J. Med. Chem., 89, 340-348.
[Ke 2013] Ke, Q.; Chen, A.; Minoda, M.; Yoshida, H. Safety evaluation of a thermolysin enzyme produced from Geobacillus stearothermophilus (2013), Food Chem. Toxicol., 59, 541-548.
[Hardre 2014] Hardre, H.; Kuhn, L.; Albrieux, C.; Jouhet, J.; Michaud, M.; Seigneurin-Berny, D.; Falconet, D.; Block, M.; Marechal, E. The selective biotin tagging and thermolysin proteolysis of chloroplast outer envelope proteins reveals information on protein topology and association into complexes (2014), Front. Plant Sci., 5, 203.
[Guinane 2015] Guinane, C.; Kent, R.; Norberg, S.; O'Connor, P.; Cotter, P.; Hill, C.; Fitzgerald, G.; Stanton, C.; Ross, R. Generation of the antimicrobial peptide caseicin A from casein by hydrolysis with thermolysin enzymes (2015), Int. Dairy J., 49, 1-7.
[Menach 2012] Menach, E.; Yasukawa, K.; Inouye, K. Effects of site-directed mutagenesis of Asn116 in the beta-hairpin of the N-terminal domain of thermolysin on its activity and stability (2012), J. Biochem., 152, 231-239.
[Yang 2013] Yang, J.; Li, J.; Mai, Z.; Tian, X.; Zhang, S. Purification, characterization, and gene cloning of a cold-adapted thermolysin-like protease from Halobacillus sp. SCSIO 20089 (2013), J. Biosci. Bioeng., 115, 628-632.
[Kim 2015] Kim, C.; Lee, D.; Lee, C.; Ahn, I. Dityrosine-based substrates for the selective and sensitive assay of thermolysin (2015), J. Ind. Eng. Chem., 21, 248-253.
[Chura-Chambi 2018] Chura-Chambi, R.M.; Fraga, T.R.; da Silva, L.B.; Yamamoto, B.B.; Isaac, L.; Barbosa, A.S.; Morganti, L. Leptospira interrogans thermolysin refolded at high pressure and alkaline pH displays proteolytic activity against complement C3 (2018), Biotechnol. Rep., 19, e00266 .